Relations of Homo sapiens GMDS in Comparative Toxicogenomics Database, through Pathway Commons
Pathway Commons computed the links between genes from records about chemicals. Many just mean that two genes share a chemical or a treatment in the cited papers.

GMDS has its expression controlled by NOG [PMID 27188386].
GMDS has its state changed by OGA.
GMDS is affected by 2,3,7,8-tetrachlorodibenzodioxine [PMID 20106945, 21632981, 32109520, 34747641]; 2-methylcholine [PMID 21179406]; 4,4'-sulfonyldiphenol [PMID 31601247]; 5-aza-2'-deoxycytidine [PMID 19194470]; Aflatoxin B2 alpha [PMID 30157460]; CGP 52608 [PMID 28238834]; N-Nitrosopyrrolidine [PMID 32234424]; O-methyleugenol [PMID 32234424]; aflatoxin B1 [PMID 19770486, 20106945, 22100608, 27153756, 30157460, 31555880 and 1 more]; aristolochic acid A [PMID 33212167]; benzo[a]pyrene [PMID 19770486, 20064835, 20106945, 20713471, 21632981, 21715664 and 6 more]; benzo[e]pyrene [PMID 30157460]; bisphenol A [PMID 25181051, 26063408, 29275510, 31601247, 32156529, 37567409]; cisplatin [PMID 19561079, 27392435, 27594783]; cobalt dichloride [PMID 19376846]; copper(II) sulfate [PMID 19549813]; cyclosporin A [PMID 27989131]; diazinon [PMID 22964155]; dorsomorphin [PMID 27188386]; enzalutamide [PMID 30940724]; enzyme inhibitor [PMID 23301498]; ethyl methanesulfonate [PMID 23649840]; formaldehyde [PMID 23649840]; fulvestrant [PMID 31601247]; guanosine 5'-[beta,gamma-imido]triphosphate.
GMDS is affected by guanosine 5'-monophosphate; methapyrilene [PMID 30157460]; methyl methanesulfonate [PMID 23649840]; ozone [PMID 35430440]; paracetamol [PMID 22230336, 26690555]; quercetin [PMID 21632981]; silicon dioxide [PMID 25895662]; sulforaphane [PMID 31838189]; temozolomide [PMID 31758290]; testosterone [PMID 33359661]; thimerosal [PMID 27188386]; valproic acid [PMID 23179753, 25064622, 25192806, 25979313, 26272509, 27188386 and 2 more].
GMDS is in a complex with RORA.